Organism: Bacillus subtilis 168
Source: SubtiWiki

Genes in order:
1. mdtR (BSU_32870): transcription repressor (MarR family)
2. mdtP (BSU_32880): multidrug-efflux transporter

Repressed by: mdtR

Operon: mdtR to mdtP operon
